Pathway figure: Different 3-O-sulfated heparin sequences found in animals and produced chemoenzymatically
Paper: Insights into the role of 3-O-sulfotransferase in heparan sulfate biosynthesis. Maria Cecília Zorél Meneghetti, et al. Org Biomol Chem. 2017 Aug 16;15(32):6792-6799. PMC6518394, F4

Caption: Different 3-O-sulfated heparin sequences found in animals and produced chemoenzymatically. (1) A minimum sequence of heparin (pentasaccharide) involved in AT-binding. It has been proposed that the pentasaccharide is synthesized according to the classical biosynthetic pathway, in which the enzymatic events happen through a hierarchical sequence, as described by Lindahl, 1977. (2 and 3) Sequences present in heparin described in Lindahl, 1994. (4) Heparin sequence found in clams that does not correlate with affinity for AT. (5) Sequence described in shrimp L. vannameithat has negligible anticoagulant activity despite its high affinity for AT and unusually higher proportion of 3-O-sulfated residues. (6 and 7) Scheme for 3-O-sulfated heparin sequences described by this study. The starting material for chemical modifications was porcine intestinal mucosa heparin, the schemes show iduronate rather than glucuronate once heparin does have significant higher proportions of iduronate. (8 and 9) Different oligosaccharide substrates required by HS3ST isoforms. While HS3ST3 must precede the 6-O-sulfation to generate the I2S-ANS3S6S, HS3ST1 can only work after the 6-O-sulfation step.
